Systems pharmacology assessment of the 5-fluorouracil pathway
Systems pharmacology assessment of the 5-fluorouracil pathway. Filipe A Muhale, et al. Pharmacogenomics. ;12(3):341-350. PMC3124653, Figure 1

Enzyme names are shown in yellow oval circles, and their interacting metabolites are represented in blue octagonal circles.Adapted with permission from [].

Automatic matches of the figure's words to Homo sapiens gene names (unchecked): UPB1, DPYS, DPYD, TK1, FDXR, FASLG, UPP1, UMPS, NFKB1, UCK2, UNG, TP53, TYMS, DUT, DTYMK, GGH, MTHFR, NME2, FPGS, NME1, DHFR, RRM1, RRM2
